# ASAP2-PTKB2 complex

Organism: Homo sapiens
Source: CORUM
Cell line: HEK293 cells, HeLa cells
Purification: far western blotting; confocal microscopy
Reference: PMID 10022920

Protein tyrosine kinase PYK2 (= PTK2B) is activated by a variety of G-protein-coupled receptors and by extracellular signals that elevate intracellular Ca2+ concentration. PAP (=ASAP) is a multidomain protein composed of an N-terminal alpha-helical region with a coiled-coil motif, followed by a pleckstrin homology domain, an Arf-GAP domain, an ankyrin homology region, a proline-rich region, and a C-terminal SH3 domain. PAP forms a stable complex with PYK2 and activation of PYK2 leads to tyrosine phosphorylation of Pap in living cells. Immunofluorescence experiments demonstrate that PAP is localized in the Golgi apparatus and at the plasma membrane, where it is colocalized with PYK2 (PMID: 10022920).

Subunits (2):
- ASAP2 (ArfGAP with SH3 domain, ankyrin repeat and PH domain 2): Arf-GAP with SH3 domain, ANK repeat and PH domain-containing protein 2
- PTK2B (protein tyrosine kinase 2 beta): Protein-tyrosine kinase 2-beta

Synonyms: PAPbeta-PYK2 complex
Functions: protein tyrosine kinase activity; protein localization to Golgi apparatus; protein localization to plasma membrane; protein tyrosine kinase binding
Drugs: Lorlatinib impacts focal adhesion signaling and shows polypharmacology in ROS1+ lung cancer by targeting ROS1 and PYK2 (PMID: 37848034).
